Heme O biosynthesis in Salinibacter ruber (strain DSM 13855 / M31)

Class: Porphyrin-containing compound metabolism

Sub-pathway: heme O from protoheme
Step 1 of 1: Protoheme IX farnesyltransferase, gene ctaB (SRU_2369), UniProt Q2S012, EC 2.5.1.141
  heme b + (2E,6E)-farnesyl diphosphate + H2O = Fe(II)-heme o + diphosphate [RHEA:28070]
  Location: Cell inner membrane; Multi-pass membrane protein
  Function: Converts heme B (protoheme IX) to heme O by substitution of the vinyl group on carbon 2 of heme B porphyrin ring with a hydroxyethyl farnesyl side group.
  Evidence for the pathway: by sequence model
